Complex: Interleukin-21 receptor-ligand complex
Organism: Homo sapiens
Complex Portal accession: CPX-833
Also called: IL21 receptor complex; IL21-IL21R-Gc complex
Assembly: Heterotrimer

Transmembrane complex formed on the binding of an extracellular interleukin-21 (IL21) to its receptor. Ligand binding results in the assembly of the complete complex where signalling is dependent upon IL21 binding to the unique ligand-binding IL21R and the common-gamma chain receptor, IL2RG. IL21R and IL2RG dimerization leads to the transphosphorylation of Janus kinases, JAK1 and JAK3, which in turn leads to the phosphorylation and activation of transcription factors, Signal transducer and activator of transcription 3, STAT3 and, to a lesser extent, STAT1 and STAT5, which subsequently translocate into the nucleus where they induce the transcription of target genes. In addition to the JAK/STAT pathway, IL21 also signals via the phosphoinositide 3-kinase (PI3K) and mitogen-activated protein kinase (MAPK) pathways. IL21 mediates signalling through the IL21 receptor, exerting pleiotropic effects on B, CD4 T cells, cytotoxic CD8 T and natural killer (NK) cells. IL21 activates T follicular helper cells and B cells to promote germinal centre response and thereby the formation of immunological memory. Implicated in multiple autoimmune disorders including systemic lupus erythematosus, rheumatoid arthritis, multiple sclerosis and inflammatory bowel disease, but capable of stimulating antiviral and antitumor responses. IL21 signalling strength correlates with antibody production and IL21 signalling is considered important in antibody production post-immunisation.

Properties: IL21 binds IL21R with high affinity and the common chain IL2RG with low affinity. In addition to the 1:1:1 ternary complex, a hexameric 2:2:2 assembly of unknown physiological relevance also exists. Receptor complex architecture bears similarity to other IL2RG containing receptors, with the cytokine acting as a bridge to bring the receptor heterodimer into a Y-shaped fork. There are three sites of interaction between IL21 and its receptor complex. At, site I, IL21 engages D1 domain of IL21R through helix A and helix C. At site IIa, IL21 engages IL2RG through helix D and loop AB. At site IIb, extensive contact occurs at the stem interface between IL21R and IL2RG.

Gene Ontology: plasma membrane (GO:0005886); interleukin-21 receptor activity (GO:0001532); immunoglobulin mediated immune response (GO:0016064); natural killer cell activation (GO:0030101); receptor signaling pathway via JAK-STAT (GO:0007259); protein tyrosine kinase activity (GO:0004713)

Components:
IL2RG (Cytokine receptor common subunit gamma, UniProt P31785), 1 copy
IL21 (Interleukin-21, UniProt Q9HBE4), 1 copy
IL21R (Interleukin-21 receptor, UniProt Q9HBE5), 1 copy

Disease: Implicated in severe combined immunodeficiency (SCID) due to gamma chain deficiency (SCID-X1) [EFO:0005555]. Mutations in genes encoding the common gamma chain protein, IL-2RG (shared by IL-2,IL-4,IL-7,IL-9,IL-16 and IL-21 receptors) results in a non-functional gamma chain, which in turn results in defective interleukin signalling, minimal or ascent T- and NK cells and non-functional B-cells. Characterized by severe and recurrent infections, it is associated with diarrhea and failure to thrive.; Two loss of function mutations in IL-21R ((c.G602T, p.Arg201Leu and c.240_245delCTGCCA, p.C81_H82del)) results in impaired immunity, with chronic cryptosporidial infections (MONDO:0015474), sclerosing cholangitis (EFO:0004268), and liver disease. Affected children show defective immunoglobulin class switching and limited T-cell driven cytokine production.
PDB structures: 8ENT, 3TGX
Evidence: physical interaction evidence used in manual assertion (ECO:0000353); emdb:EMD-28278
References: PMID 37339051, PMID 36811452, PMID 20167599, PMID 22235133, PMID 17938255